Regulon: SusR2 regulon
Species: Bacteroides uniformis ATCC 8492
Database: RegPrecise 3
Biological process: Starch utilization
Regulator family: [Other]
Regulator locus tag: BACUNI_01940
Regulog: SusR2 - Bacteroidaceae
Regulator type: Transcription factor
Regulation mode: repressor
Size: 7 genes in 1 operons
Method: comparative genomics reconstruction; positions are relative to the first gene's start codon

Regulated operons:
Operon susC2-susD2-susD2-susE2-dexA-gaa-susB2
  Sites: ATTTTCACTACTTTTTTAGT at -206 (score 6.2); TAAACCACTACTTTTTTACT at -129 (score 6.5)
  susC2 (BACUNI_01942): SusC2, outer membrane protein involved in starch binding
  susD2 (BACUNI_01943): SusD2, outer membrane protein involved in starch binding
  susD2 (BACUNI_01944): SusD2, outer membrane protein involved in starch binding
  susE2 (BACUNI_01945): Outer membrane protein SusE2
  dexA (BACUNI_01946): Dextranase (EC 3.2.1.11)
  gaa (BACUNI_01947): Glucan 1,3-alpha-glucosidase (EC 3.2.1.84)
  susB2 (BACUNI_01948): Alpha-glucosidase SusB2 (EC 3.2.1.20)
